Organism: Homo sapiens
Assembly: Heterotrimer

Components:
1. SCN9A (Sodium channel protein type 9 subunit alpha, UniProt Q15858), 1 copy
2. SCN4B (Sodium channel regulatory subunit beta-4, UniProt Q8IWT1), 1 copy
3. SCN3B (Sodium channel regulatory subunit beta-3, UniProt Q9NY72), 1 copy

Disease: Primary erythermalgia is characterized by intermittent attacks of red, warm, painful burning extremities. It spontaneously arises during early childhood and adolescence in the absence of any detectable underlying disorder [MONDO:0007571].
Rhea reactions: RHEA:34963
Reactome: R-HSA-443632
Evidence: biological system reconstruction evidence based on paralogy evidence used in manual assertion (ECO:0005546)
References: PMID 22473783, PMID 22992729, PMID 37270609

Complex: Nav1.7 voltage-gated sodium channel complex, SCN3B-SCN4B variant
Complex Portal accession: CPX-8679

Voltage-gated sodium (Nav) channel required for the initiation and transmission of electrical impulses and carries Na+ inward across an excitable membrane. SNCA9 channels are found primarily in the peripheral nervous system and are associated with pain syndromes.

Properties: The heterotrimeric channel consists of a single pore-forming alpha subunit, a non-covalently linked beta1 or beta3 subunit, and a covalently disulfide-linked beta2 or beta4 subunit. The alpha-subunit has 24 transmembrane segments organized into four domains, each of which contains 6 segments (S1-S6). The first four segments (S1-S4) of each domain form the voltage-sensor domain, and S5, S6 and the pore-loop between them form the central pore through which Na+ ions travel down their electrochemical gradient..The intracellular ends of the four pore-lining S6 helices form an activation gate at the intracellular surface of the membrane whilst the loop connecting domains III and IV forms an inactivation gate.

Gene Ontology: voltage-gated sodium channel complex (GO:0001518); membrane depolarization during action potential (GO:0086010); voltage-gated sodium channel activity (GO:0005248)